# Pirmenol hydrochloride (USAN)
KEGG drug D06517
Also called: Pirmavar (TN)

[Properties]
* Formula: C22H30N2O. HCl
* Exact mass: 374.2125
* Mol weight: 374.95

[Efficacy]
* Antiarrhythmic, Cardiac depressant

[Targets]
* SCN1A
* SCN2A
* SCN3A
* SCN4A
* SCN5A
* SCN8A
* SCN9A
* SCN10A
* SCN11A

[Pathways of the targets]
* Adrenergic signaling in cardiomyocytes (hsa04261)
* Dopaminergic synapse (hsa04728)

[Class]
* Cardiovascular agent
* DG01653  Antiarrhythmics
* DG01652  Class I antiarrhythmic agent
* DG01649  Class Ia antiarrhythmic agent

[Classification]
* Drug groups > Cardiovascular agent > DG01653  Antiarrhythmics > DG01652  Class I antiarrhythmic agent > DG01649  Class Ia antiarrhythmic agent > DG01381  Pirmenol
* Target-based classification of drugs > Ion channels > Voltage-gated ion channels > Sodium channels > SCN1A
* Target-based classification of drugs > Ion channels > Voltage-gated ion channels > Sodium channels > SCN2A
* Target-based classification of drugs > Ion channels > Voltage-gated ion channels > Sodium channels > SCN3A
* Target-based classification of drugs > Ion channels > Voltage-gated ion channels > Sodium channels > SCN4A
* Target-based classification of drugs > Ion channels > Voltage-gated ion channels > Sodium channels > SCN5A
* Target-based classification of drugs > Ion channels > Voltage-gated ion channels > Sodium channels > SCN8A
* Target-based classification of drugs > Ion channels > Voltage-gated ion channels > Sodium channels > SCN9A
* Target-based classification of drugs > Ion channels > Voltage-gated ion channels > Sodium channels > SCN10A
* Target-based classification of drugs > Ion channels > Voltage-gated ion channels > Sodium channels > SCN11A

[Comment]
* Class I antiarrhythmic agent (Ia)
* Chemical structure group: DG01381
* Product (DG01381): D01785<JP>

[Cross-references]
* CAS: 61477-94-9
* PubChem: 47208173
* LigandBox: D06517
* J-GLOBAL: J354.310B
